Sodium Fluoride
Anas platyrhynchos, Comparative Toxicogenomics Database, MeSH D012969

Effects on cell and tissue processes:
- Sodium Fluoride results in increased positive regulation of ion transmembrane transporter activity, in Erythrocytes (PMID 2147426)
- [Sodium Fluoride results in increased positive regulation of ion transmembrane transporter activity] which results in increased uptake of Rubidium, in Erythrocytes (PMID 2147426)
- staurosporine aglycone inhibits the reaction [Sodium Fluoride results in increased positive regulation of ion transmembrane transporter activity], in Erythrocytes (PMID 2147426)
- staurosporine aglycone inhibits the reaction [[Sodium Fluoride results in increased positive regulation of ion transmembrane transporter activity] which results in increased uptake of Rubidium], in Erythrocytes (PMID 2147426)
